Pathway figure: Cell type-specific Rab32 and Rab38 cooperate with the ubiquitous lysosome biogenesis machinery to synthesize specialized lysosome-related organelles
Paper: Cell type-specific Rab32 and Rab38 cooperate with the ubiquitous lysosome biogenesis machinery to synthesize specialized lysosome-related organelles. Jarred J. Bultema, et al. Small GTPases. 2013 Jan 1;4(1):16-21. PMC3620096, F1
Text mining of the figure suggests these Homo sapiens genes: RAB38, RAB32, TYRP1

Caption: Figure 1. Model of melanosome biogenesis. Schematic diagram of the four stages of melanosome maturation (I–IV), endosomal organelles and biosynthetic transport pathways followed by the cargo integral membrane proteins Pmel17, tyrosinase, tyrosinase-related protein-1 (Tyrp-1) and Tyrp-2. Melanosomal cargoes derive from the Golgi complex and traverse early/recycling endosomal domains either directly or through the cell surface. Sorting of Pmel17 to intraluminal vesicles from the limiting membrane of vacuolar early endosomal domains mark Stage I melanosomes. This process initiates the segregation of pre-melanosomes from the degradative late endosome/multi-vesicular body (MVB) pathway to lysosomes. Formation of Pmel17 fibrils across the length of the organelle characterizes stage II melanosomes. Tyrosinase and Tyrp1 reach the maturing melanosome from specialized tubular domains of early/recycling endosomes and catalyze the synthesis of the melanin pigment observed in stage III and IV melanosomes. Rab32 and Rab38 interact with AP-1, AP-3 and BLOC-2 on early/recycling endosome tubules, where cargo such as tyrosinase and Tyrp1 are loaded into vesicles or transport intermediates. This trafficking machinery is organized into at least two parallel or alternate routes for transport of cargo to the maturing melanosome, such that deficiency of one component typically causes a partial defect rather than complete failure of melanosome biogenesis. Rab32, Rab38 and possibly BLOC-2 remain associated with the vesicles or transport intermediates to promote their motility, tethering and fusion with the maturing melanosome. The pathway taken by Tyrp2 is not known, but it is at least partially different from that of tyrosinase or Tyrp1 and it depends strictly on Rab32—not on Rab38—and BLOC-3.
